A glycan

Properties
Mass: 892.8 (Ser/Thr)
Composition: (Gal)2 (GlcNAc)2 (Man)1 (Ser/Thr)1

Pathways
Mannose type O-glycan biosynthesis (map00515)
Metabolic pathways (map01100)

Name of this glycan: O-Mannose core M2
KEGG glycan G13086
Also called: (Gal)2 (GlcNAc)2 (Man)1 (Ser/Thr)1
